Reaction: Adenosine + Homocysteine <-> H2O + S-Adenosyl-L-homocysteine (SABIO-RK)
Pathways: Cysteine and methionine metabolism; Metabolic pathways
KEGG Reaction: R00192
MetaNetX Reaction: MNXR95492
Rhea Reaction: 21710
MetaCyc Reaction: ADENOSYLHOMOCYSTEINASE-RXN

Beta vulgaris: adenosylhomocysteinase (EC 3.3.1.1). Source: Purification and properties of S-adenosyl-L-homocysteine hydrolase from leaves of spinach beet (PMID 3135).
  Adenosine + Homocysteine => S-Adenosyl-L-homocysteine + H2O; tissue leaf; rate law Michaelis-Menten; pH 8.5, 30 °C; concentration(Homocysteine) 0.01111 M, Vmax 6.222e-06 mol s^-1 g^-1, concentration(Adenosine) 0.00222 M, Keq 1.8e-06, Km(Adenosine) 0.0128 M, concentration(unknown compound) 0.07777 mg/ml
  Homocysteine + Adenosine => H2O + S-Adenosyl-L-homocysteine; tissue leaf; rate law Michaelis-Menten; pH 8.5, 30 °C; concentration(Adenosine) 0.00222 M, Km(Homocysteine) 0.0022 M, Keq 1.8e-06, Vmax 6.222e-06 mol s^-1 g^-1, concentration(unknown compound) 0.07777 mg/ml, concentration(Homocysteine) 0.01111 M
Homo sapiens: adenosylhomocysteinase (EC 3.3.1.1), AHCY (P23526). Source: Effects of novel anti-viral adenosine analogues on the activity of S-adenosylhomocysteine hydrolase from human liver (PMID 8093102).
  Homocysteine + Adenosine => S-Adenosyl-L-homocysteine + H2O; tissue liver; rate law Michaelis-Menten; pH 7.4, 37 °C; concentration(Homocysteine) 0.0045 M, Km(Adenosine) 3.2e-05 ± 3e-06 M, Vmax 1.025e-05 katal g^-1, concentration(Adenosine) 0.0025 to 0.01 M
  Adenosine + Homocysteine => S-Adenosyl-L-homocysteine + H2O; tissue liver; inhibited by Neplanocin A; rate law Inhibition; pH 7.4, 37 °C; Ki(Neplanocin A) 1e-09 M
  Homocysteine + Adenosine => S-Adenosyl-L-homocysteine + H2O; tissue liver; inhibited by Ribavirin; rate law Noncompetitive inhibition; pH 7.4, 37 °C; Km(Adenosine) 3.2e-05 ± 3e-06 M, Vmax 1.025e-05 katal g^-1, concentration(Homocysteine) 0.0045 M, concentration(Adenosine) 0 to 0.01 M, Ki(Ribavirin) 0.00025 M
Mesocricetus auratus: adenosylhomocysteinase (EC 3.3.1.1). Source: S-Adenosylhomocysteine hydrolase from hamster liver: purification and kinetic properties (PMID 6639063).
  Adenosine + Homocysteine => S-Adenosyl-L-homocysteine + H2O; tissue liver; rate law Michaelis-Menten; pH 7.6, 37 °C; concentration(Adenosine) 1e-06 to 2e-05 M, concentration(Homocysteine) 0.01 M, concentration(unknown compound) 5e-05 mg/ml, Km(Adenosine) 1e-06 ± 7e-08 M, Vmax 3.333e-08 ± 1.167e-09 katal
  Adenosine + Homocysteine => H2O + S-Adenosyl-L-homocysteine; tissue liver; inhibited by 3-Deazaaristeromycin; rate law Competitive inhibition; pH 7.6, 37 °C; Ki(3-Deazaaristeromycin) 2e-09 M, concentration(unknown compound) 5e-05 mg/ml
  Homocysteine + Adenosine => S-Adenosyl-L-homocysteine + H2O; tissue liver; inhibited by Aristeromycin; rate law Competitive inhibition; pH 7.6, 37 °C; concentration(unknown compound) 5e-05 mg/ml, Ki(Aristeromycin) 1.2e-08 M
  Adenosine + Homocysteine => S-Adenosyl-L-homocysteine + H2O; tissue liver; inhibited by Adenine; rate law Competitive inhibition; pH 7.6, 37 °C; Ki(Adenine) 9e-06 M, concentration(Adenosine) 1e-06 to 2e-05 M, concentration(Adenine) 0 to 0.0001 M, concentration(unknown compound) 5e-05 mg/ml, concentration(Homocysteine) 0.01 M
  Homocysteine + Adenosine => S-Adenosyl-L-homocysteine + H2O; tissue liver; inhibited by 3-Deazaadenine; rate law Competitive inhibition; pH 7.6, 37 °C; Ki(3-Deazaadenine) 1.5e-05 M, concentration(unknown compound) 5e-05 mg/ml
  Homocysteine + Adenosine => S-Adenosyl-L-homocysteine + H2O; tissue liver; inhibited by 3-Deazaadenosylhomocysteine; rate law Competitive inhibition; pH 7.6, 37 °C; Ki(3-Deazaadenosylhomocysteine) 6e-05 M, concentration(unknown compound) 5e-05 mg/ml
  Homocysteine + Adenosine => S-Adenosyl-L-homocysteine + H2O; tissue liver; inhibited by 3-Deazaaristeromycin; rate law Competitive inhibition; pH 7.6, 37 °C; Ki(3-Deazaaristeromycin) 3e-06 M, concentration(unknown compound) 5e-05 mg/ml
  Adenosine + Homocysteine => H2O + S-Adenosyl-L-homocysteine; tissue liver; rate law Product inhibition; pH 7.6, 37 °C; concentration(unknown compound) 5e-05 mg/ml, Ki(S-Adenosyl-L-homocysteine) 5.2e-05 M